# Eif4g3-Elavl1-Elf3-Piwil1 complex
Organism: Mus musculus
Source: CORUM 5.0

Subunits:
1. Eif4g3
2. Elavl1
3. Elf3
4. Piwil1